A drug

## Properties
- Formula: C3796H5937N1015O1143S50
- Exact mass: 85629.3683
- Mol weight: 85684.1217
- Type: Peptide
- Sequence: DAHKSEVAHR FKDLGEENFK ALVLIAFAQY LQQCPFEDHV KLVNEVTEFA KTCVADESAE NCDKSLHTLF GDKLCTVATL RETYGEMADC CAKQEPERNE CFLQHKDDNP NLPRLVRPEV DVMCTAFHDN EETFLKKYLY EIARRHPYFY APELLFFAKR YKAAFTECCQ AADKAACLLP KLDELRDEGK ASSAKQRLKC ASLQKFGERA FKAWAVARLS QRFPKAEFAE VSKLVTDLTK VHTECCHGDL LECADDRADL AKYICENQDS ISSKLKECCE KPLLEKSHCI AEVENDEMPA DLPSLAADFV ESKDVCKNYA EAKDVFLGMF LYEYARRHPD YSVVLLLRLA KTYETTLEKC CAAADPHECY AKVFDEFKPL VEEPQNLIKQ NCELFEQLGE YKFQNALLVR YTKKVPQVST PTLVEVSRNL GKVGSKCCKH PEAKRMPCAE DYLSVVLNQL CVLHEKTPVS DRVTKCCTES LVNRRPCFSA LEVDETYVPK EFNAETFTFH ADICTLSEKE RQIKKQTALV ELVKHKPKAT KEQLKAVMDD FAAFVEKCCK ADDKETCFAE EGKKLVAASQ AALGLCDLPQ THSLGSRRTL MLLAQMRRIS LFSCLKDRHD FGFPQEEFGN QFQKAETIPV LHEMIQQIFN LFSTKDSSAA WDETLLDKFY TELYQQLNDL EACVIQGVGV TETPLMKEDS ILAVRKYFQR ITLYLKEKKY SPCAWEVVRA EIMRSFSLST NLQESLRSKE

## Efficacy
- Antiviral, Biological response modifier

## Targets
- interferon receptor 1;
- interferon receptor 2

## Pathways of the targets
- Cytokine-cytokine receptor interaction
- Toll-like receptor signaling pathway
- Jak-STAT signaling pathway
- Natural killer cell mediated cytotoxicity

## Interactions
- Drug interaction

## Class
- Antineoplastic
- DG01752  Interferone

Name of this drug: Albinterferon alfa-2b (USAN)
KEGG drug D08844

## Classification
- Anatomical Therapeutic Chemical (ATC) classification > L ANTINEOPLASTIC AND IMMUNOMODULATING AGENTS > L03 IMMUNOSTIMULANTS > L03A IMMUNOSTIMULANTS > L03AB Interferons > L03AB12 Albinterferon alfa-2b
- Target-based classification of drugs > Cytokine receptors > Class II cytokine receptors (interferon/IL-10 family receptors) > interferon receptor 1 > Albinterferon alfa-2b
- Target-based classification of drugs > Cytokine receptors > Class II cytokine receptors (interferon/IL-10 family receptors) > interferon receptor 2 > Albinterferon alfa-2b

## Comment
- Treatment of chronic hepatitis C
- ATC code:

## Cross-references
- CAS:
- 472960-22-8
- PubChem:
- » Japanese version   » Back
